One subsystem of Feist2007_EcMetabol_flux1 (BioModels MODEL3023609334), a genome-scale metabolic model of Escherichia coli: 14 reactions and 15 genes.

1. D serine dehydrogenase
   NADP+ + D Serine ⇌ 2 Aminomalonate semialdehyde + H + Nicotinamide adenine dinucleotide phosphate reduced  (cytosol)
   Genes: ydfG

2. L serine dehydrogenase, EC 1.1.1.276
   NADP+ + L Serine ⇌ 2 Aminomalonate semialdehyde + H + Nicotinamide adenine dinucleotide phosphate reduced  (cytosol)
   Genes: ydfG

3. glycerate kinase, EC 2.7.1.31
   ATP + R Glycerate → D Glycerate 2 phosphate + ADP + H  (cytosol)
   Genes: garK

4. N methyltryptophan oxidase, EC 1.5.3.2
   N Methyltryptophan + H2O + O2 → Formaldehyde + Hydrogen peroxide + L Tryptophan  (cytosol)
   Genes: solA

5. phosphoglycerate dehydrogenase, EC 1.1.1.95
   3 Phospho D glycerate + NAD+ → 3 Phosphohydroxypyruvate + H + Nicotinamide adenine dinucleotide reduced  (cytosol)
   Genes: serA

6. phosphoserine transaminase, EC 2.6.1.52
   3 Phosphohydroxypyruvate + L Glutamate → 2 Oxoglutarate + O Phospho L serine  (cytosol)
   Genes: serC

7. phosphoserine phosphatase L serine, EC 3.1.3.3
   H2O + O Phospho L serine → Phosphate + L Serine  (cytosol)
   Genes: serB

8. glycine hydroxymethyltransferase reversible, EC 2.1.2.1
   L Serine + 5 6 7 8 Tetrahydrofolate ⇌ Glycine + H2O + 5 10 Methylenetetrahydrofolate  (cytosol)
   Genes: glyA

9. glycine C acetyltransferase, EC 2.3.1.29
   Acetyl CoA + Glycine ⇌ L 2 Amino 3 oxobutanoate + CoA  (cytosol)
   Genes: kbl

10. L serine deaminase, EC 4.3.1.17
   L Serine → Ammonium + Pyruvate  (cytosol)
   Genes: tdcG or sdaA or sdaB or tnaA

11. phospho L serine phosphatase periplasmic, EC 3.1.3.3
   H2O + O Phospho L serine → Phosphate + L Serine  (periplasm)
   Genes: aphA

12. sarcosine oxidase, EC 1.5.3.1
   H2O + O2 + Sarcosine → Formaldehyde + Glycine + Hydrogen peroxide  (cytosol)
   Genes: solA

13. D serine deaminase, EC 4.3.1.18
   D Serine → Ammonium + Pyruvate  (cytosol)
   Genes: dsdA

14. L threonine dehydrogenase, EC 1.1.1.103
   NAD+ + L Threonine → L 2 Amino 3 oxobutanoate + H + Nicotinamide adenine dinucleotide reduced  (cytosol)
   Genes: tdh

Genes: ydfG, glyA, kbl, garK, solA, serA, serC, serB, aphA, dsdA, tdcG, sdaA, sdaB, tnaA, tdh

Subsystem: Glycine and Serine Metabolism